# catechol 1,2-dioxygenase (catA, PA2507)

Organism: Pseudomonas aeruginosa PAO1
Location: Cytoplasmic
General function: carbon utilization, aromatic compound catabolic process, cellular catabolic process, oxidation-reduction process, catechol-containing compound catabolic process, catechol-containing compound metabolic process, cellular aromatic compound metabolic process
Specific function: ferric iron binding, catechol 1,2-dioxygenase activity, catalytic activity, oxidoreductase activity, acting on single donors with incorporation of molecular oxygen, incorporation of two atoms of oxygen, iron ion binding

## Gene Ontology
Function: ferric iron binding; catechol 1,2-dioxygenase activity; catalytic activity; oxidoreductase activity, acting on single donors with incorporation of molecular oxygen, incorporation of two atoms of oxygen; iron ion binding
Process: carbon utilization; aromatic compound catabolic process; cellular catabolic process; oxidation-reduction process; catechol-containing compound catabolic process; catechol-containing compound metabolic process; cellular aromatic compound metabolic process